Pathway: LPS lipid A biosynthesis
Organism: Helicobacter hepaticus (strain ATCC 51449 / 3B1)

Class: Bacterial outer membrane biogenesis

Member: Bifunctional protein GlmU, gene glmU (HH_0691), UniProt Q7VIB6, EC 2.7.7.23, 2.3.1.157
  alpha-D-glucosamine 1-phosphate + acetyl-CoA = N-acetyl-alpha-D-glucosamine 1-phosphate + CoA + H(+) [RHEA:13725]
  N-acetyl-alpha-D-glucosamine 1-phosphate + UTP + H(+) = UDP-N-acetyl-alpha-D-glucosamine + diphosphate [RHEA:13509]
  Cofactors: Mg(2+)
  Location: Cytoplasm
  Function: Catalyzes the last two sequential reactions in the de novo biosynthetic pathway for UDP-N-acetylglucosamine (UDP-GlcNAc). The C-terminal domain catalyzes the transfer of acetyl group from acetyl coenzyme A to glucosamine-1-phosphate (GlcN-1-P) to produce N-acetylglucosamine-1-phosphate (GlcNAc-1-P), which is converted into UDP-GlcNAc by the transfer of uridine 5-monophosphate (from uridine 5-triphosphate), a reaction catalyzed by the N-terminal domain.
  Evidence for the pathway: by sequence model
Member: UDP-3-O-acylglucosamine N-acyltransferase, gene lpxD (HH_1099), UniProt Q7VH68, EC 2.3.1.191
  a UDP-3-O-[(3R)-3-hydroxyacyl]-alpha-D-glucosamine + a (3R)-hydroxyacyl-[ACP] = a UDP-2-N,3-O-bis[(3R)-3-hydroxyacyl]-alpha-D-glucosamine + holo-[ACP] + H(+) [RHEA:53836]
  Function: Catalyzes the N-acylation of UDP-3-O-acylglucosamine using 3-hydroxyacyl-ACP as the acyl donor. Is involved in the biosynthesis of lipid A, a phosphorylated glycolipid that anchors the lipopolysaccharide to the outer membrane of the cell.
  Evidence for the pathway: by sequence model
